DTTP biosynthesis in Staphylococcus saprophyticus subsp. saprophyticus (strain ATCC 15305 / DSM 20229 / NCIMB 8711 / NCTC 7292 / S-41)

Class: Pyrimidine metabolism

Member: Thymidylate synthase, gene thyA (SSP1312), UniProt Q49XN8, EC 2.1.1.45
  dUMP + (6R)-5,10-methylene-5,6,7,8-tetrahydrofolate = 7,8-dihydrofolate + dTMP [RHEA:12104]
  Location: Cytoplasm
  Function: Catalyzes the reductive methylation of 2'-deoxyuridine-5'-monophosphate (dUMP) to 2'-deoxythymidine-5'-monophosphate (dTMP) while utilizing 5,10-methylenetetrahydrofolate (mTHF) as the methyl donor and reductant in the reaction, yielding dihydrofolate (DHF) as a by-product. This enzymatic reaction provides an intracellular de novo source of dTMP, an essential precursor for DNA biosynthesis.
  Evidence for the pathway: by sequence model
